Curated chemical-gene interactions, Comparative Toxicogenomics Database
Organism: Mesocricetus auratus

The compound results in increased expression of mRNA:
- ATF3, CAT, GCLC, HMOX1, KEAP1, NFE2L2, NQO1, PRDX3, PRDX6, SOD2, TGFB1 (PMID 21256849)

The compound results in decreased expression of mRNA:
- IL1B, NOS2, PTGS2, TNF (PMID 21256849)

The compound results in increased expression of protein:
- HMOX1, NFE2L2 (PMID 21256849)

The compound results in decreased expression of protein:
- NOS2, RELA (PMID 21256849)

Compound: Curcumin (MeSH D003474)
